diisobutyl phthalate (part 2 of 2)
Rattus norvegicus, Comparative Toxicogenomics Database, MeSH C025605

- [diethyl phthalate co-treated with Diethylhexyl Phthalate co-treated with Dibutyl Phthalate co-treated with diisononyl phthalate co-treated with diisobutyl phthalate co-treated with butylbenzyl phthalate] results in decreased expression of NGFR mRNA (PMID 31199487)
- [diethyl phthalate co-treated with Diethylhexyl Phthalate co-treated with Dibutyl Phthalate co-treated with diisononyl phthalate co-treated with diisobutyl phthalate co-treated with butylbenzyl phthalate] results in decreased expression of NRXN2 mRNA (PMID 31199487)
- [diethyl phthalate co-treated with Diethylhexyl Phthalate co-treated with Dibutyl Phthalate co-treated with diisononyl phthalate co-treated with diisobutyl phthalate co-treated with butylbenzyl phthalate] results in decreased expression of NSG1 mRNA (PMID 31199487)
- [diethyl phthalate co-treated with Diethylhexyl Phthalate co-treated with Dibutyl Phthalate co-treated with diisononyl phthalate co-treated with diisobutyl phthalate co-treated with butylbenzyl phthalate] results in decreased expression of NSG2 mRNA (PMID 31199487)
- [diethyl phthalate co-treated with Diethylhexyl Phthalate co-treated with Dibutyl Phthalate co-treated with diisononyl phthalate co-treated with diisobutyl phthalate co-treated with butylbenzyl phthalate] results in decreased expression of OLFM1 mRNA (PMID 31199487)
- [diethyl phthalate co-treated with Diethylhexyl Phthalate co-treated with Dibutyl Phthalate co-treated with diisononyl phthalate co-treated with diisobutyl phthalate co-treated with butylbenzyl phthalate] results in decreased expression of PCP4 mRNA (PMID 31199487)
- [diethyl phthalate co-treated with Diethylhexyl Phthalate co-treated with Dibutyl Phthalate co-treated with diisononyl phthalate co-treated with diisobutyl phthalate co-treated with butylbenzyl phthalate] results in decreased expression of PLPPR3 mRNA (PMID 31199487)
- [diethyl phthalate co-treated with Diethylhexyl Phthalate co-treated with Dibutyl Phthalate co-treated with diisononyl phthalate co-treated with diisobutyl phthalate co-treated with butylbenzyl phthalate] results in decreased expression of PLS1 mRNA (PMID 31199487)
- [Dietary Fats co-treated with diethyl phthalate co-treated with Diethylhexyl Phthalate co-treated with Dibutyl Phthalate co-treated with diisononyl phthalate co-treated with diisobutyl phthalate co-treated with butylbenzyl phthalate] results in decreased expression of PPARG mRNA (PMID 30599393)
- [diethyl phthalate co-treated with Diethylhexyl Phthalate co-treated with Dibutyl Phthalate co-treated with diisononyl phthalate co-treated with diisobutyl phthalate co-treated with butylbenzyl phthalate] results in decreased expression of PPP2R2B mRNA (PMID 31199487)
- [diethyl phthalate co-treated with Diethylhexyl Phthalate co-treated with Dibutyl Phthalate co-treated with diisononyl phthalate co-treated with diisobutyl phthalate co-treated with butylbenzyl phthalate] results in decreased expression of PRIMA1 mRNA (PMID 31199487)
- [diethyl phthalate co-treated with Diethylhexyl Phthalate co-treated with Dibutyl Phthalate co-treated with diisononyl phthalate co-treated with diisobutyl phthalate co-treated with butylbenzyl phthalate] results in decreased expression of PRPH mRNA (PMID 31199487)
- [diethyl phthalate co-treated with Diethylhexyl Phthalate co-treated with Dibutyl Phthalate co-treated with diisononyl phthalate co-treated with diisobutyl phthalate co-treated with butylbenzyl phthalate] results in decreased expression of PTGES mRNA (PMID 31199487)
- [diethyl phthalate co-treated with Diethylhexyl Phthalate co-treated with Dibutyl Phthalate co-treated with diisononyl phthalate co-treated with diisobutyl phthalate co-treated with butylbenzyl phthalate] results in decreased expression of PTGR1 mRNA (PMID 31199487)
- [diethyl phthalate co-treated with Diethylhexyl Phthalate co-treated with Dibutyl Phthalate co-treated with diisononyl phthalate co-treated with diisobutyl phthalate co-treated with butylbenzyl phthalate] results in decreased expression of PTPRN mRNA (PMID 31199487)
- [diethyl phthalate co-treated with Diethylhexyl Phthalate co-treated with Dibutyl Phthalate co-treated with diisononyl phthalate co-treated with diisobutyl phthalate co-treated with butylbenzyl phthalate] results in decreased expression of QSOX1 mRNA (PMID 31199487)
- [diethyl phthalate co-treated with Diethylhexyl Phthalate co-treated with Dibutyl Phthalate co-treated with diisononyl phthalate co-treated with diisobutyl phthalate co-treated with butylbenzyl phthalate] results in decreased expression of RAB3B mRNA (PMID 31199487, 37690569)
- [diethyl phthalate co-treated with Diethylhexyl Phthalate co-treated with Dibutyl Phthalate co-treated with diisononyl phthalate co-treated with diisobutyl phthalate co-treated with butylbenzyl phthalate] results in decreased expression of RAB3B protein (PMID 37690569)
- [diethyl phthalate co-treated with Diethylhexyl Phthalate co-treated with Dibutyl Phthalate co-treated with diisononyl phthalate co-treated with diisobutyl phthalate co-treated with butylbenzyl phthalate] results in decreased expression of RAB6B mRNA (PMID 31199487, 37690569)
- [diethyl phthalate co-treated with Diethylhexyl Phthalate co-treated with Dibutyl Phthalate co-treated with diisononyl phthalate co-treated with diisobutyl phthalate co-treated with butylbenzyl phthalate] results in decreased expression of RAB6B protein (PMID 37690569)
- [diethyl phthalate co-treated with Diethylhexyl Phthalate co-treated with Dibutyl Phthalate co-treated with diisononyl phthalate co-treated with diisobutyl phthalate co-treated with butylbenzyl phthalate] results in decreased expression of RASSF4 mRNA (PMID 31199487)
- [diethyl phthalate co-treated with Diethylhexyl Phthalate co-treated with Dibutyl Phthalate co-treated with diisononyl phthalate co-treated with diisobutyl phthalate co-treated with butylbenzyl phthalate] results in decreased expression of RESP18 mRNA (PMID 31199487)
- [diethyl phthalate co-treated with Diethylhexyl Phthalate co-treated with Dibutyl Phthalate co-treated with diisononyl phthalate co-treated with diisobutyl phthalate co-treated with butylbenzyl phthalate] results in increased expression of RNF183 mRNA (PMID 31199487)
- [diethyl phthalate co-treated with Diethylhexyl Phthalate co-treated with Dibutyl Phthalate co-treated with diisononyl phthalate co-treated with diisobutyl phthalate co-treated with butylbenzyl phthalate] results in decreased expression of RTN1 mRNA (PMID 31199487)
- [diethyl phthalate co-treated with Diethylhexyl Phthalate co-treated with Dibutyl Phthalate co-treated with diisononyl phthalate co-treated with diisobutyl phthalate co-treated with butylbenzyl phthalate] results in decreased expression of RTN4R mRNA (PMID 31199487)
- [diethyl phthalate co-treated with diisobutyl phthalate] results in decreased expression of SCARB1 mRNA (PMID 33983380)
- [diethyl phthalate co-treated with Diethylhexyl Phthalate co-treated with Dibutyl Phthalate co-treated with diisononyl phthalate co-treated with diisobutyl phthalate co-treated with butylbenzyl phthalate] results in decreased expression of SCG3 mRNA (PMID 31199487)
- [diethyl phthalate co-treated with Diethylhexyl Phthalate co-treated with Dibutyl Phthalate co-treated with diisononyl phthalate co-treated with diisobutyl phthalate co-treated with butylbenzyl phthalate] results in decreased expression of SCN3B mRNA (PMID 31199487)
- [diethyl phthalate co-treated with Diethylhexyl Phthalate co-treated with Dibutyl Phthalate co-treated with diisononyl phthalate co-treated with diisobutyl phthalate co-treated with butylbenzyl phthalate] results in decreased expression of SCRN1 mRNA (PMID 31199487)
- [diethyl phthalate co-treated with Diethylhexyl Phthalate co-treated with Dibutyl Phthalate co-treated with diisononyl phthalate co-treated with diisobutyl phthalate co-treated with butylbenzyl phthalate] results in decreased expression of SH3GL3 mRNA (PMID 31199487)
- [diethyl phthalate co-treated with Diethylhexyl Phthalate co-treated with Dibutyl Phthalate co-treated with diisononyl phthalate co-treated with diisobutyl phthalate co-treated with butylbenzyl phthalate] results in decreased expression of SH3TC2 mRNA (PMID 31199487)
- [diethyl phthalate co-treated with Diethylhexyl Phthalate co-treated with Dibutyl Phthalate co-treated with diisononyl phthalate co-treated with diisobutyl phthalate co-treated with butylbenzyl phthalate] results in decreased expression of SHC2 mRNA (PMID 31199487)
- [diethyl phthalate co-treated with Diethylhexyl Phthalate co-treated with Dibutyl Phthalate co-treated with diisononyl phthalate co-treated with diisobutyl phthalate co-treated with butylbenzyl phthalate] results in decreased expression of SLC13A2 mRNA (PMID 31199487)
- [Dietary Fats co-treated with diethyl phthalate co-treated with Diethylhexyl Phthalate co-treated with Dibutyl Phthalate co-treated with diisononyl phthalate co-treated with diisobutyl phthalate co-treated with butylbenzyl phthalate] results in increased expression of SLC27A4 mRNA (PMID 30599393)
- [diethyl phthalate co-treated with Diethylhexyl Phthalate co-treated with Dibutyl Phthalate co-treated with diisononyl phthalate co-treated with diisobutyl phthalate co-treated with butylbenzyl phthalate] results in decreased expression of SLC29A4 mRNA (PMID 31199487)
- [diethyl phthalate co-treated with Diethylhexyl Phthalate co-treated with Dibutyl Phthalate co-treated with diisononyl phthalate co-treated with diisobutyl phthalate co-treated with butylbenzyl phthalate] results in decreased expression of SLC5A7 mRNA (PMID 31199487)
- [diethyl phthalate co-treated with Diethylhexyl Phthalate co-treated with Dibutyl Phthalate co-treated with diisononyl phthalate co-treated with diisobutyl phthalate co-treated with butylbenzyl phthalate] results in decreased expression of SMIM24 mRNA (PMID 31199487)
- [diethyl phthalate co-treated with Diethylhexyl Phthalate co-treated with Dibutyl Phthalate co-treated with diisononyl phthalate co-treated with diisobutyl phthalate co-treated with butylbenzyl phthalate] results in decreased expression of SNHG11 mRNA (PMID 31199487)
- [diethyl phthalate co-treated with Diethylhexyl Phthalate co-treated with Dibutyl Phthalate co-treated with diisononyl phthalate co-treated with diisobutyl phthalate co-treated with butylbenzyl phthalate] results in increased expression of STAR mRNA (PMID 35762964)
- [diethyl phthalate co-treated with diisobutyl phthalate] results in decreased expression of STAR mRNA (PMID 33983380)
- [diisobutyl phthalate co-treated with Dibutyl Phthalate co-treated with butylbenzyl phthalate co-treated with Diethylhexyl Phthalate co-treated with diisononyl phthalate] results in decreased expression of STAR mRNA (PMID 37788136)
- [diethyl phthalate co-treated with Diethylhexyl Phthalate co-treated with Dibutyl Phthalate co-treated with diisononyl phthalate co-treated with diisobutyl phthalate co-treated with butylbenzyl phthalate] results in decreased expression of STK32C mRNA (PMID 31199487)
- [diethyl phthalate co-treated with Diethylhexyl Phthalate co-treated with Dibutyl Phthalate co-treated with diisononyl phthalate co-treated with diisobutyl phthalate co-treated with butylbenzyl phthalate] results in decreased expression of STMN4 mRNA (PMID 31199487)
- [diethyl phthalate co-treated with Diethylhexyl Phthalate co-treated with Dibutyl Phthalate co-treated with diisononyl phthalate co-treated with diisobutyl phthalate co-treated with butylbenzyl phthalate] results in decreased expression of SYT11 mRNA (PMID 31199487)
- [diethyl phthalate co-treated with Diethylhexyl Phthalate co-treated with Dibutyl Phthalate co-treated with diisononyl phthalate co-treated with diisobutyl phthalate co-treated with butylbenzyl phthalate] results in decreased expression of SYT5 mRNA (PMID 31199487)
- [diethyl phthalate co-treated with Diethylhexyl Phthalate co-treated with Dibutyl Phthalate co-treated with diisononyl phthalate co-treated with diisobutyl phthalate co-treated with butylbenzyl phthalate] results in decreased expression of TBX2 mRNA (PMID 31199487)
- [diethyl phthalate co-treated with Diethylhexyl Phthalate co-treated with Dibutyl Phthalate co-treated with diisononyl phthalate co-treated with diisobutyl phthalate co-treated with butylbenzyl phthalate] results in decreased expression of TCF23 mRNA (PMID 31199487)
- [diethyl phthalate co-treated with Diethylhexyl Phthalate co-treated with Dibutyl Phthalate co-treated with diisononyl phthalate co-treated with diisobutyl phthalate co-treated with butylbenzyl phthalate] results in decreased expression of TCTE1 mRNA (PMID 31199487)
- [diethyl phthalate co-treated with Diethylhexyl Phthalate co-treated with Dibutyl Phthalate co-treated with diisononyl phthalate co-treated with diisobutyl phthalate co-treated with butylbenzyl phthalate] results in decreased expression of TMEFF2 mRNA (PMID 31199487)
- [diethyl phthalate co-treated with Diethylhexyl Phthalate co-treated with Dibutyl Phthalate co-treated with diisononyl phthalate co-treated with diisobutyl phthalate co-treated with butylbenzyl phthalate] results in decreased expression of TMEM130 mRNA (PMID 31199487)
- [diethyl phthalate co-treated with Diethylhexyl Phthalate co-treated with Dibutyl Phthalate co-treated with diisononyl phthalate co-treated with diisobutyl phthalate co-treated with butylbenzyl phthalate] results in decreased expression of TMEM35A mRNA (PMID 31199487)
- [diethyl phthalate co-treated with Diethylhexyl Phthalate co-treated with Dibutyl Phthalate co-treated with diisononyl phthalate co-treated with diisobutyl phthalate co-treated with butylbenzyl phthalate] results in decreased expression of TMEM63C mRNA (PMID 31199487)
- [diethyl phthalate co-treated with Diethylhexyl Phthalate co-treated with Dibutyl Phthalate co-treated with diisononyl phthalate co-treated with diisobutyl phthalate co-treated with butylbenzyl phthalate] results in decreased expression of TRPC6 mRNA (PMID 31199487)
- [diethyl phthalate co-treated with Diethylhexyl Phthalate co-treated with Dibutyl Phthalate co-treated with diisononyl phthalate co-treated with diisobutyl phthalate co-treated with butylbenzyl phthalate] results in decreased expression of TTYH1 mRNA (PMID 31199487)
- [diethyl phthalate co-treated with Diethylhexyl Phthalate co-treated with Dibutyl Phthalate co-treated with diisononyl phthalate co-treated with diisobutyl phthalate co-treated with butylbenzyl phthalate] affects the expression of TUBB2B protein (PMID 37690569)
- [diethyl phthalate co-treated with Diethylhexyl Phthalate co-treated with Dibutyl Phthalate co-treated with diisononyl phthalate co-treated with diisobutyl phthalate co-treated with butylbenzyl phthalate] results in decreased expression of TUBB2B mRNA (PMID 31199487, 37690569)
- [diethyl phthalate co-treated with Diethylhexyl Phthalate co-treated with Dibutyl Phthalate co-treated with diisononyl phthalate co-treated with diisobutyl phthalate co-treated with butylbenzyl phthalate] affects the expression of TUBB3 protein (PMID 37690569)
- [diethyl phthalate co-treated with Diethylhexyl Phthalate co-treated with Dibutyl Phthalate co-treated with diisononyl phthalate co-treated with diisobutyl phthalate co-treated with butylbenzyl phthalate] results in decreased expression of TUBB3 mRNA (PMID 31199487)
- [diethyl phthalate co-treated with Diethylhexyl Phthalate co-treated with Dibutyl Phthalate co-treated with diisononyl phthalate co-treated with diisobutyl phthalate co-treated with butylbenzyl phthalate] affects the expression of TUBB4A protein (PMID 37690569)
- [diethyl phthalate co-treated with Diethylhexyl Phthalate co-treated with Dibutyl Phthalate co-treated with diisononyl phthalate co-treated with diisobutyl phthalate co-treated with butylbenzyl phthalate] results in decreased expression of TUBB4A mRNA (PMID 31199487, 37690569)
- [diethyl phthalate co-treated with Diethylhexyl Phthalate co-treated with Dibutyl Phthalate co-treated with diisononyl phthalate co-treated with diisobutyl phthalate co-treated with butylbenzyl phthalate] results in decreased expression of UBASH3B mRNA (PMID 31199487)
- [diethyl phthalate co-treated with Diethylhexyl Phthalate co-treated with Dibutyl Phthalate co-treated with diisononyl phthalate co-treated with diisobutyl phthalate co-treated with butylbenzyl phthalate] results in decreased expression of UBXN11 mRNA (PMID 31199487, 37690569)
- [diethyl phthalate co-treated with Diethylhexyl Phthalate co-treated with Dibutyl Phthalate co-treated with diisononyl phthalate co-treated with diisobutyl phthalate co-treated with butylbenzyl phthalate] results in decreased expression of WNT6 mRNA (PMID 31199487)
- [diethyl phthalate co-treated with Diethylhexyl Phthalate co-treated with Dibutyl Phthalate co-treated with diisononyl phthalate co-treated with diisobutyl phthalate co-treated with butylbenzyl phthalate] results in decreased expression of WNT9B mRNA (PMID 31199487)
- [diethyl phthalate co-treated with Diethylhexyl Phthalate co-treated with Dibutyl Phthalate co-treated with diisononyl phthalate co-treated with diisobutyl phthalate co-treated with butylbenzyl phthalate] results in decreased expression of WT1 mRNA (PMID 31199487)
- [diethyl phthalate co-treated with Diethylhexyl Phthalate co-treated with Dibutyl Phthalate co-treated with diisononyl phthalate co-treated with diisobutyl phthalate co-treated with butylbenzyl phthalate] results in decreased expression of ZCCHC12 mRNA (PMID 31199487)
- [diethyl phthalate co-treated with Diethylhexyl Phthalate co-treated with Dibutyl Phthalate co-treated with diisononyl phthalate co-treated with diisobutyl phthalate co-treated with butylbenzyl phthalate] results in increased expression of ZFAT mRNA (PMID 31199487)
- [diethyl phthalate co-treated with Diethylhexyl Phthalate co-treated with Dibutyl Phthalate co-treated with diisononyl phthalate co-treated with diisobutyl phthalate co-treated with butylbenzyl phthalate] results in decreased expression of ZP2 mRNA (PMID 31199487)

Effects on cell and tissue processes:
- [Diethylhexyl Phthalate co-treated with diethyl phthalate co-treated with diisobutyl phthalate co-treated with butylbenzyl phthalate co-treated with diisononyl phthalate co-treated with Dibutyl Phthalate] results in increased cell population proliferation, in Mammary Glands, Animal, Epithelial Cells (PMID 34428494)
- [diisobutyl phthalate co-treated with Dibutyl Phthalate co-treated with butylbenzyl phthalate co-treated with Diethylhexyl Phthalate co-treated with diisononyl phthalate] affects developmental process involved in reproduction (PMID 37788136)
- [diisobutyl phthalate co-treated with Dibutyl Phthalate co-treated with butylbenzyl phthalate co-treated with Diethylhexyl Phthalate co-treated with diisononyl phthalate] affects germ cell development, in Embryo, Mammalian, Testis (PMID 37788136)
- [[diisobutyl phthalate co-treated with Dibutyl Phthalate co-treated with butylbenzyl phthalate co-treated with Diethylhexyl Phthalate co-treated with diisononyl phthalate] results in increased negative regulation of testosterone biosynthetic process] which results in decreased abundance of Testosterone, in Embryo, Mammalian, Testis (PMID 37788136)
- [diisobutyl phthalate co-treated with Dibutyl Phthalate co-treated with butylbenzyl phthalate co-treated with Diethylhexyl Phthalate co-treated with diisononyl phthalate] affects nipple development, in Mammary Glands, Animal (PMID 37788136)
- [diethyl phthalate co-treated with Diethylhexyl Phthalate co-treated with Dibutyl Phthalate co-treated with diisononyl phthalate co-treated with diisobutyl phthalate co-treated with butylbenzyl phthalate] results in decreased ovarian follicle development, in Ovarian Follicle (PMID 35762964)
- diisobutyl phthalate results in decreased positive regulation of androst-4-ene-3,17-dione biosynthetic process, in Fetus, Testis (PMID 28655647)
- [diethyl phthalate co-treated with Diethylhexyl Phthalate co-treated with Dibutyl Phthalate co-treated with diisononyl phthalate co-treated with diisobutyl phthalate co-treated with butylbenzyl phthalate] results in increased positive regulation of inflammatory response, in Prostate (PMID 31199487)
- [diethyl phthalate co-treated with Diethylhexyl Phthalate co-treated with Dibutyl Phthalate co-treated with diisononyl phthalate co-treated with diisobutyl phthalate co-treated with butylbenzyl phthalate] results in decreased prostate gland morphogenesis, in Prostate (PMID 31199487)
- [diisobutyl phthalate co-treated with Dibutyl Phthalate co-treated with butylbenzyl phthalate co-treated with Diethylhexyl Phthalate co-treated with diisononyl phthalate] results in decreased reproductive system development, in Genitalia (PMID 37788136)
- [Methylnitrosourea results in increased response to chemical] results in increased susceptibility to [Diethylhexyl Phthalate co-treated with diethyl phthalate co-treated with Dibutyl Phthalate co-treated with diisobutyl phthalate co-treated with butylbenzyl phthalate co-treated with diisononyl phthalate], in Mammary Glands, Animal (PMID 34428494)
- [diethyl phthalate co-treated with Diethylhexyl Phthalate co-treated with Dibutyl Phthalate co-treated with diisononyl phthalate co-treated with diisobutyl phthalate co-treated with butylbenzyl phthalate] results in decreased steroid biosynthetic process, in Blood (PMID 35762964)
- [diethyl phthalate co-treated with diisobutyl phthalate] affects testosterone biosynthetic process, in Fetus, Testis (PMID 33983380)
- [[diethyl phthalate co-treated with diisobutyl phthalate] affects testosterone biosynthetic process] which results in decreased abundance of Testosterone, in Fetus, Testis (PMID 33983380)
- diisobutyl phthalate affects testosterone biosynthetic process, in Fetus, Testis (PMID 33983380)
- [diisobutyl phthalate affects testosterone biosynthetic process] which results in decreased abundance of Testosterone, in Fetus, Testis (PMID 33983380)
- diisobutyl phthalate results in decreased testosterone biosynthetic process, in Fetus, Testis (PMID 28655647)
- [diethyl phthalate co-treated with Diethylhexyl Phthalate co-treated with Dibutyl Phthalate co-treated with diisononyl phthalate co-treated with diisobutyl phthalate co-treated with butylbenzyl phthalate] results in decreased testosterone secretion, in Plasma (PMID 31199487)
